Organism: Arabidopsis thaliana
Source: AraCyc 15.0

Reactions in order:
1. H+ + H2O + 2'-deoxycytidine => 2'-deoxyuridine + ammonium (EC 3.5.4.5)
   enzyme: cytidine deaminase, encoded by AT4G29640.1, AT4G29620.1, AT4G29610.1, AT4G29600.1, AT4G29570.1, AT4G29580.2, AT4G29630.1, AT4G29650.1; evidence: computational
   enzyme: deoxycytidine deaminase, encoded by AT2G19570.1; cofactors: Zn2+; inhibited by o-phenanthroline, ammonium (competitive), uridine (competitive); evidence: experimental, PMID 10469156
   enzyme: cytidine deaminase, encoded by AT2G19570.1; evidence: experimental, PMID 10024464
2. 2'-deoxyuridine + ATP => H+ + dUMP + ADP (EC 2.7.1.145, 2.7.1.21)
   enzyme: 2'-deoxyuridine kinase, encoded by AT5G23070.1; Km 2'-deoxyuridine 6.6 µM; kcat 2'-deoxyuridine 0.045 /s; evidence: experimental, PMID 22897443
   enzyme: deoxynucleoside kinase, encoded by AT1G72040.1; evidence: computational
   enzyme: thymidine kinase, encoded by AT5G23070.1, AT3G07800.1; evidence: computational
   enzyme: 2'-deoxyuridine kinase, encoded by AT1G72040.1; Km 2'-deoxyuridine 561 µM; kcat 2'-deoxyuridine 0.23 /s; evidence: experimental, PMID 22897443
   enzyme: 2'-deoxyuridinee kinase, encoded by AT3G07800.1; Km 2'-deoxyuridine 15 µM; kcat 2'-deoxyuridine 1.5 /s; evidence: experimental, PMID 22897443
3. a 5,10-methylenetetrahydrofolate + dUMP => dTMP + a 7,8-dihydrofolate (EC 2.1.1.45)
   enzyme: dihydrofolate reductase/thymidylate synthase, encoded by AT4G34570.1, AT2G16370.1; evidence: computational
   enzyme: thymidylate synthase, encoded by AT2G21550.1; evidence: computational
   enzyme: thymidylate synthase, encoded by AT4G34570.1; evidence: computational, PMID 8374616
4. thymidine + ATP => H+ + dTMP + ADP (EC 2.7.1.145, 2.7.1.21)
   enzyme: thymidine kinase, encoded by AT5G23070.1, AT3G07800.1; evidence: computational
5. 2'-deoxycytidine + a nucleoside triphosphate => dCMP + a nucleoside diphosphate + H+ (EC 2.7.1.74)
   enzyme: 2'-deoxycytidine kinase, encoded by AT1G72040.1; Km 2'-deoxycytidine 16.3 µM; kcat 2'-deoxycytidine 0.29 /s; evidence: experimental, PMID 22897443
   enzyme: deoxycytidine kinase, encoded by AT1G72040.1; evidence: computational
   follows step 1
6. ATP + dCMP => ADP + dCDP (EC 2.7.4.25, 2.7.4.14, 2.7.4.13)
   enzyme: dCMP kinase, encoded by AT3G60180.1, AT3G60961.1; evidence: computational
   enzyme: cytidylate kinase, encoded by AT5G26667.1; evidence: experimental, PMID 9784243
   enzyme: dCMP kinase, encoded by AT5G26667.1; evidence: experimental, PMID 9576794
7. dCDP + ATP => dCTP + ADP (EC 2.7.4.6)
   enzyme: nucleoside-diphosphate kinase, encoded by AT4G09320.1; evidence: computational
8. dTMP + ATP => ADP + dTDP (EC 2.7.4.12, 2.7.4.13, 2.7.4.9)
   enzyme: dTMP kinase, encoded by AT5G59440.3; evidence: computational
9. dTDP + ATP => dTTP + ADP (EC 2.7.4.6)
   enzyme: nucleoside-diphosphate kinase, encoded by AT4G09320.1; evidence: computational

Genes (25): AT4G29640, AT4G29620, CDA1, AT4G29610, AT4G29600, AT4G29570, AT4G29580, AT4G29630, AT4G29650, TK1b, dNK, TK1a, THY-2, AT2G21550, THY-1, AT3G60180, PYR6, AT3G60961, NDPK1, ZEU1, AT4G23900, AT1G17410, AT4G23895, NDPK3, NDPK2

Pathway name: superpathway of pyrimidine deoxyribonucleoside salvage

Identifier: PWY-7200
Pathway class: Pyrimidine Nucleotide Salvage
Sub-pathways: pyrimidine deoxyribonucleosides salvage; pyrimidine deoxyribonucleotide phosphorylation
Linked pathways: thymidine -> transport; 2'-deoxycytidine -> transport
Evidence: experimental
References: PMID 1244448

Summary:
General Background

Deoxyribonucleotides are synthesised de novo at the diphosphate level through reduction of the 2’-hydroxyl group of the corresponding ribonucleotides (see pyrimidine deoxyribonucleotides de novo biosynthesis I). This reduction is mediated by the key enzyme ribonucleoside-diphosphate reductase.

The de novo synthesis of ribonucleotides is very expensive, and organisms have adapted to salvage potential precursors from their environment. Since nucleotides can not be imported into the cell due to the negative charge of the phosphate groups, salvage is limited to free bases and nucleosides. 

Salvage is very important for many types of organisms and cells. It has been shown that in quiescent or terminally differentiated mammalian cells, resting in the G0 phase, ribonucleotide reductase is not produced due to a block during transcription and the cells rely on salvage for deoxyribonucleotides for DNA repair [PMID 3044582, 1696835]. Similarly, the salvage pathway is the sole provider of deoxyribonucleotides to be used in DNA repair or mitochondrial DNA replication in G1 cells. Studies with the plant Arabidopsis thaliana showed that uracil salvage is necessary for early development [PMID 19563437] and that uridine salvage plays a crucial role in photoassimilate allocation and partioning [PMID 21828290].

The deoxyribonucleosides enter through the cell membrane by facilitated diffusion via a low affinity, high capacity, non-concentrative nucleoside carrier protein with a wide specificity, possessed by almost all animal cells [PMID 3048401]. The next step in the salvage pathway is the phosphorylation of the nucleosides to monophosphates. Once phosphorylation occurs, the nucleotides are trapped intracellularly due to their negative charge.

About This Pathway

Deoxyribonucleoside kinases salvage deoxyribonucleosides by phosphorylating them at the 5' position. The key enzymes in the salvage of pyrimidine deoxyribonucleosides are thymidine kinase (EC 2.7.1.21), (which also phosphorylates deoxyuridine) and deoxycytidine kinase (EC 2.7.1.74). This salvage pathway is well characterized in bacteria [PMID 402352], mammals [PMID 7494863], and plants [PMID 22897443].

Mammalian cells contain both of these kinases. In humans deoxycytidine kinase is encoded by the DCK gene, while two isozymes, encoded by TK1 and TK2, catalyze thymidine kinase activity [PMID 6281270, 8380161]. Arabidopsis thaliana posseses two thymidine kinase genes (TK1a and TK1b), and a broad substrate range deoxynucleoside kinase encoded by a single DNK gene that can phosphorylate both 2'-deoxyuridine and 2'-deoxycytidine [PMID 22897443]. Most eubacteria also employ this salvage pathway. However, some organisms, including Escherichia coli and Salmonella enterica enterica serovar Typhi, lack the enzyme that phosphorylates deoxycytidine. The yeast Saccharomyces cerevisiae does not have any deoxyribonucleoside kinases, and thus does not possess this pathway.

In addition to these two kinases, the pathway also shows how 2'-deoxycytidine can be salvaged for the synthesis of deoxythymidine nucleotides. This is enabled by deamination to 2'-deoxyuridine, followed by phosphorylation by thymidine kinase to form dUMP. The latter can be converted directly to dTMP by the action of thymidylate synthase (EC 2.1.1.45).

Once formed, the monophosphates are phosphorylated further to form the triphosphates that are required for DNA synthesis. dTMP is phosphorylated to the diphosphate form by a specific dTMP kinase (EC 2.7.4.9), while dCMP is phosphorylated in eukaryotes by the bifunctional UMP/CMP kinase (EC 2.7.4.14) and in prokaryotes by a dedicated (d)CMP kinase (EC 2.7.4.25). Both diphosphates, dUDP and dCDP, are phosphorylated to the triphosphate forms by the broad-substrate range nucleoside-diphosphate kinase (EC 2.7.4.6).
